sphing-4-enine-16-ceramide (cpd26609) in ModelSEED biochemistry

formula C34H67NO3, charge 0, mass 537.0; SMILES CCCCCCCCCCCCC/C=C/[C@@H](O)[C@H](CO)NC(=O)CCCCCCCCCCCCCCC; InChIKey YDNKGFDKKRUKPY-TURZORIXSA-N

Synonyms: (2S,3R,4E)-2-acylamino-1,3-octadec-4-enediol; (2S,3R,4E)-2-acylaminooctadec-4-ene-1,3-diol; N-hexadecanoylsphingosine; C16 Cer; C16 Ceramide; C16-0(Palmitoyl)ceramide; Cer(d18:1/16:0); Ceramide (d18:1/16:0)

MetaCyc CPD66-41; ChEBI 72959

Formed in:
- Palmitoyl-CoA + Sphingoid <=> CoA + H+ + sphing-4-enine-16-ceramide (rxn50536)
- H2O + C16 sphingomyelin => H+ + Phosphocholine + sphing-4-enine-16-ceramide (rxn52129)
- sphing-4-enine-16-ceramide [inside] <=> sphing-4-enine-16-ceramide [outside] (rxn52147)
- 25-substituted-cholesterol + beta-D-glucosyl-(1<->1')-N-hexadecanoylsphing-4-enine <=> sphing-4-enine-16-ceramide + 25-substituted-cholesteryl beta-D-glucoside (rxn54443)
- Cholesterol + beta-D-glucosyl-(1<->1')-N-hexadecanoylsphing-4-enine <=> Cholesteryl-beta-D-glucoside + sphing-4-enine-16-ceramide (rxn54445)
- H2O + beta-D-glucosyl-(1<->1')-N-hexadecanoylsphing-4-enine <=> beta-D-Glucose + sphing-4-enine-16-ceramide (rxn56767)
- H2O + beta-D-galactosyl-(1<->1')-N-hexadecanoylsphingosine <=> beta D-Galactose + sphing-4-enine-16-ceramide (rxn56768)
- H2O + beta-D-galactosyl-(1<->1')-N-hexadecanoylsphingosine <=> Galactose + sphing-4-enine-16-ceramide (rxn58639)
- H2O + beta-D-glucosyl-(1<->1')-N-hexadecanoylsphing-4-enine <=> D-Glucose + sphing-4-enine-16-ceramide (rxn60707)
Consumed in:
- H2O + sphing-4-enine-16-ceramide <=> Palmitate + Sphingoid (rxn50900)
- ATP + sphing-4-enine-16-ceramide <=> ADP + H+ + N-(hexadecanoyl)-sphing-4-enine-1-phosphate (rxn52260)